Ortholog: ATP-dependent DNA helicase
KEGG ortholog K19001
Symbol: HELLS, DDM1

## Diseases
  Immunodeficiency-centromeric instability-facial anomalies syndrome (H02308)

## Functional classification
  KEGG Orthology (KO) > Brite Hierarchies > Protein families: genetic information processing > Chromosome and associated proteins
  Chromosome and associated proteins > Eukaryotic type > Chromatin remodeling factors > Other chromatin remodeling factors

## Genes in model organisms
  Homo sapiens (human): HELLS
  Mus musculus (house mouse): Hells
  Saccharomyces cerevisiae (budding yeast): IRC5
  Arabidopsis thaliana (thale cress): CHR1
  Rattus norvegicus (rat): Hells
  Danio rerio (zebrafish): hells
  Oryza sativa japonica (Japanese rice): 4333943, 4347183

## References
  Lee DW et al. Proliferation-associated SNF2-like gene (PASG): a SNF2 family member altered in leukemia. Cancer Res 60:3612-22 (2000)
  Zemach A et al. The Arabidopsis nucleosome remodeler DDM1 allows DNA methyltransferases to access H1-containing heterochromatin. Cell 153:193-205 (2013) doi:10.1016/j.cell.2013.02.033
